Organism: Ectopseudomonas oleovorans (Pseudomonas oleovorans)

Member: 3-ketoacyl-CoA thiolase, gene fadA, UniProt Q93Q11, EC 2.3.1.16
  an acyl-CoA + acetyl-CoA = a 3-oxoacyl-CoA + CoA [RHEA:21564]
  Location: Cytoplasm
  Evidence for the pathway: by sequence model
Member: Fatty acid oxidation complex subunit alpha, gene fadB, UniProt Q93Q12, EC 4.2.1.17, 5.1.2.3, 5.3.3.8, 1.1.1.35
  a (3S)-3-hydroxyacyl-CoA + NAD(+) = a 3-oxoacyl-CoA + NADH + H(+) [RHEA:22432]
  a (3S)-3-hydroxyacyl-CoA = a (2E)-enoyl-CoA + H2O [RHEA:16105]
  a 4-saturated-(3S)-3-hydroxyacyl-CoA = a (3E)-enoyl-CoA + H2O [RHEA:20724]
  (3S)-3-hydroxybutanoyl-CoA = (3R)-3-hydroxybutanoyl-CoA [RHEA:21760]
  a (3Z)-enoyl-CoA = a 4-saturated (2E)-enoyl-CoA [RHEA:45900]
  a (3E)-enoyl-CoA = a 4-saturated (2E)-enoyl-CoA [RHEA:45228]
  Function: Involved in the aerobic and anaerobic degradation of long-chain fatty acids via beta-oxidation cycle. Catalyzes the formation of 3-oxoacyl-CoA from enoyl-CoA via L-3-hydroxyacyl-CoA. It can also use D-3-hydroxyacyl-CoA and cis-3-enoyl-CoA as substrate.
  Evidence for the pathway: by sequence model

Pathway: fatty acid beta-oxidation (lipid metabolism) in Ectopseudomonas oleovorans (Pseudomonas oleovorans).
